Pathway figure: Mycoplasmas and cancer: focus on nucleoside metabolism
Paper: Mycoplasmas and cancer: focus on nucleoside metabolism. Johan Vande Voorde, et al. EXCLI J. 2014;13:300-322. PMC4464442, F1
Candidate Mus musculus genes, from OCR of the figure and alias matching: Mp, Tk1, Tk2

Caption: . Figure 1: Schematic representation of the salvage and the de novo biosynthesis of pyrimidine nucleotides in mammalian cells. Dashed arrows represent enzyme activities that belong to the salvage pathway (modified from Hatse et al., 1999).
